Nitric oxide signaling pathway in penile erection
Oxidative Stress and Erectile Dysfunction: Pathophysiology, Impacts, and Potential Treatments. Aris Kaltsas, et al. Curr Issues Mol Biol. 2024 Aug;46(8). PMC11353036, F1

Nitric oxide signaling pathway in penile erection. NO: nitric oxide, nNOS: neuronal nitric oxide synthase, eNOS: endothelial nitric oxide synthase, iNOS: immunoactivated macrophage-derived nitric oxide synthase, c-GMP: cyclic guanosine monophosphate, 5′ GMP: 5′-guanosine monophosphate, GTP: guanosine triphosphate, PKG: protein kinase G, PDE5: phosphodiesterase type 5, Ca2+: calcium ions

Possible Homo sapiens genes, matched automatically to the figure's text: NOS1, NOS3, ENO4, NOS2, MTG1, NT5C2, PDE5A, PRKG1
